EC 2.5.1.39: 4-hydroxybenzoate polyprenyltransferase (BRENDA) (part 2 of 2)
Reaction: a polyprenyl diphosphate + 4-hydroxybenzoate = diphosphate + a 4-hydroxy-3-polyprenylbenzoate

Source tissue:
- expression pattern; Arabidopsis thaliana [Okada 2004]
- adrenal gland (high enzyme expression); Homo sapiens [Forsgren 2004]
- brain; Homo sapiens [Scalais 2013, Diomedi-Camassei 2007]
- brain (4-hydroxybenzoate transferase activity is high during birth and 18 months of age in rat brain); Rattus norvegicus [Andersson 1995]
- brain (fetal); Homo sapiens [Forsgren 2004]
- bud (young); Arabidopsis thaliana [Okada 2004]
- embryo; Arabidopsis thaliana [Okada 2004]
- fibroblast; Mus musculus, Homo sapiens [Forsman 2010, Quinzii 2012]
- fibroblast (CoQ10 synthesis is significantly decreased in cultured skin fibroblasts of mutant S109N); Homo sapiens [Scalais 2013]
- flower; Arabidopsis thaliana [Okada 2004]
- heart; Rattus norvegicus [Gupta 1985]
- heart (high enzyme expression); Homo sapiens [Forsgren 2004]
- Hep-G2 cell; Homo sapiens [Buron 2006]
- HL-60 cell; Homo sapiens [Buron 2006]
- kidney; Rattus norvegicus, Homo sapiens [Kalen 1990, Gupta 1985, Scalais 2013, Diomedi-Camassei 2007]
- leaf; Spinacia oleracea [Swiezewska 1993]
- leaf (low expression level); Arabidopsis thaliana [Okada 2004]
- liver; Rattus norvegicus, Cavia porcellus, Homo sapiens [Kalen 1990, Gupta 1985, Nishino 1977, Tekle 2002, Forsgren 2004, Tran 2007]
- liver (liver nodules induced by 2-acetylaminofluorene treatment are used); Rattus norvegicus [Olsson 1995]
- ovary (with developing embryo); Arabidopsis thaliana [Okada 2004]
- pancreas; Homo sapiens [Forsgren 2004]
- root (low expression level); Arabidopsis thaliana [Okada 2004]
- skeletal muscle; Homo sapiens [Scalais 2013]
- skeletal muscle (high enzyme expression); Homo sapiens [Forsgren 2004]
- skin; Homo sapiens [Scalais 2013]
- spleen; Rattus norvegicus [Kalen 1990]
- stem (low expression level); Arabidopsis thaliana [Okada 2004]
- Swiss-3T3 cell; Mus musculus [Forsman 2010]

Variants:
- CoQ biosynthesis in yeast null mutant cells can be rescued with expression of the human enzyme at a lower rate compared to cells rescued with the yeast enzyme; Saccharomyces cerevisiae [Forsgren 2004]
- gene disruption in Arabidopsis leads to arrest of embryo development at an early stage of zygotic embryogenesis; Arabidopsis thaliana [Okada 2004]
- in patients with encephalomyopathy, nephropathy and severe CoQ10 deficiency, a homozygous mutation was identified in the CoQ10 biosynthesis gene COQ2. mRNA levels of this gene are significantly increased in patients fibroblast, and its activity is significantly lower in fibroblasts of patients with mutation c.890A.G relative to controls and CoQ10-deficient fibroblasts from ataxic patient. Wild-type enzyme is able to complement Coq2 defective Sacharomyces cerevisiae; Homo sapiens [Lopez-Martin 2007]
- introduction of mutation c.783 A>G, which is the equivalent of human mutation c.890 A>G associated with encephalomyopathy, nephropathy and severe coenzyme Q10 deficiency results in decrease of coenzyme Q6 to 59% of wild-type and decreases growth in respiratory-chain dependent medium. Level of demetoxy-Q6 increases in mutant strains; Saccharomyces cerevisiae [Lopez-Martin 2007]
- D191A (mutant shows no 3-geranylgeranyl-4-hydroxybenzoate formation, mutant shows some residual hydrolysis activity); Escherichia coli [Bräuer 2008]
- D195A (mutant shows no 3-geranylgeranyl-4-hydroxybenzoate formation, mutant shows some residual hydrolysis activity); Escherichia coli [Bräuer 2008]
- D198A (mutation enhances the expression of 1,4-dihydroxy-2-naphthoic acid octaprenyltransferase (MenA), which increases menaquinone production by 130.0%); Elizabethkingia meningoseptica [Liu 2017]
- D71A (mutant shows no 3-geranylgeranyl-4-hydroxybenzoate formation, mutant shows some residual hydrolysis activity); Escherichia coli [Bräuer 2008]
- D75A (mutant shows no 3-geranylgeranyl-4-hydroxybenzoate formation, mutant shows some residual hydrolysis activity); Escherichia coli [Bräuer 2008]
- D76A (mutation enhances the expression of 1,4-dihydroxy-2-naphthoic acid octaprenyltransferase (MenA), which increases menaquinone production by 87.9%); Elizabethkingia meningoseptica [Liu 2017]
- G68A (mutation has no influence on expression of 1,4-dihydroxy-2-naphthoic acid octaprenyltransferase (MenA)); Elizabethkingia meningoseptica [Liu 2017]
- K81A (mutation enhances the expression of 1,4-dihydroxy-2-naphthoic acid octaprenyltransferase (MenA), which increases menaquinone production by 96.2%); Elizabethkingia meningoseptica [Liu 2017]
- L139A (mutation enhances the expression of 1,4-dihydroxy-2-naphthoic acid octaprenyltransferase (MenA), which increases menaquinone production by 109.7%); Elizabethkingia meningoseptica [Liu 2017]
- N72A (mutation enhances the expression of 1,4-dihydroxy-2-naphthoic acid octaprenyltransferase (MenA), which increases menaquinone production by 127.1%); Elizabethkingia meningoseptica [Liu 2017]
- R137A (mutant shows a strongly reduced formation of 3-geranylgeranyl-4-hydroxybenzoate, mutant shows some residual hydrolysis activity); Escherichia coli [Bräuer 2008]
- R197H/N228S (naturally occurring lethal enzyme mutation, renal phenotype including collapsing glomerulonepritis and steroid-resistant nephrotic syndome); Homo sapiens [Diomedi-Camassei 2007]
- S109N (naturally occurring lethal mutation causing a severe phenotype, CoQ10 synthesis is significantly decreased in cultured skin fibroblasts, a kidney sample reveals focal segmental glomerulosclerosis lesions, The affected glomeruli demonstrate mesangial hypercellularity, segmental sclerosis of glomerular capillaries, enlarged podocytes with intracytoplasmic hyaline vacuoles and adhesions to the Bowman's capsule, podocytes are enlarged and show extensive foot process effacement, overview); Homo sapiens [Scalais 2013]
- S146N (naturally occurring lethal enzyme mutation, the mutation causes oliguria, oligohydramnios, hypertension, and seizures); Homo sapiens [Diomedi-Camassei 2007]
- S61A (mutation has no influence on expression of 1,4-dihydroxy-2-naphthoic acid octaprenyltransferase (MenA)); Elizabethkingia meningoseptica [Liu 2017]
- Y297C (naturally occurring lethal enzyme mutation causing a severe phenotype, with end-stage renal failure, focal segmental glomeruloslerosis, steroid-resistant nephrotic syndome, developmental delay and developmental regression, optic atrophy, seizures, myoclonic seizures, refractory seizures, status epilepticus, and nystagmoid movements, overview); Homo sapiens [Diomedi-Camassei 2007]

Subunits:
- the enzyme contains 6 transmembrane sequences and an UbiA domain; Homo sapiens [Forsgren 2004]
- x * 32000, SDS-PAGE; Escherichia coli [Suzuki 1994]
- x * 43790, calculated from sequence; Salvia miltiorrhiza [Liu 2019]

Molecular weight:
- 32000 Da (SDS-PAGE); Escherichia coli [Suzuki 1994]
- 32510 Da (precited from cDNA); Escherichia coli [Wu 1993]
- 43790 Da (calculated from sequence); Salvia miltiorrhiza [Liu 2019]

pH optimum:
- 7 (assay at); Escherichia coli [Young 1972]
- 7-7.2; Pseudomonas putida [Uchida 1991]
- 7.4; Rattus norvegicus [Gupta 1985]
- 7.4 (assay at); Saccharomyces cerevisiae, Homo sapiens [Forsgren 2004]
- 7.5 (assay at); Spinacia oleracea [Swiezewska 1993]
- 7.5 (microsomes); Rattus norvegicus [Kalen 1990]
- 7.8; Escherichia coli [Melzer 1994]
- 7.8 (assay at); Escherichia coli, Rattus norvegicus [Boehm 2000, Tekle 2002, Bräuer 2008]
- 8-9 (mitochondria); Rattus norvegicus [Kalen 1990]

pH range:
- 6.7-9.4 (50% activity at pH 6.7 and pH 9.4); Escherichia coli [Melzer 1994]

Temperature optimum:
- 30 °C (assay at); Saccharomyces cerevisiae, Homo sapiens [Forsgren 2004]
- 37 °C; Rattus norvegicus [Tekle 2002]
- 37 °C (assay at); Rattus norvegicus, Pseudomonas putida, Escherichia coli, Spinacia oleracea [Kalen 1990, Uchida 1991, Boehm 2000, Olsson 1995, Bräuer 2008, Young 1972, Swiezewska 1993]

pI:
- 9.4 (calculated from sequence); Salvia miltiorrhiza [Liu 2019]

Stability:
- isolated mitochondria can be stored frozen for 2-3 weeks prior to preparation of membrane fragments without any loss of activity, preparation of mitochondrial fragments loses activity after 2 cycles of freezing and thawing; Rattus norvegicus [Gupta 1985]

Storage:
- -20°C, activity is maintained for several months; Cavia porcellus, Rattus norvegicus [Nishino 1977]
- -25°C, stable for several months, loss of 20% activity after one year; Escherichia coli [Wessjohann 1996]

Crystal structure:
- crystal structures of the enzyme in its apo and substrate-bound states at 3.3 and 3.6 A resolution, respectively; Aeropyrum pernix [Cheng 2014]

Cloning:
- cloned under control of different promoters, expressed in Nicotiana tabacum; Escherichia coli [Boehm 2000]
- expressed in Escherichia coli; Escherichia coli [Bräuer 2008]
- expressed in Saccharomyces cerevisiae; Oryza sativa [Ohara 2006]
- gene cluster consisting of ubiC gene and a portion of ubiA is cloned and expressed in Escherichia coli; Escherichia coli [Nichols 1992]
- gene COQ2, complementation of yeast Coq2 null mutant cells; Saccharomyces cerevisiae [Forsgren 2004]
- gene COQ2, DNA and amino acid sequence determination and analysis, functional expression in and complementation of yeast Coq2 null mutant cells, CoQ biosynthesis rate is lower in the yeast cells when rescued with the human enzyme compared to cells rescued with the yeast enzyme; Homo sapiens [Forsgren 2004]
- gene COQ2, DNA and amino acid sequence determination and analysis, genotyping; Homo sapiens [Scalais 2013, Diomedi-Camassei 2007]
- gene PPT1, DNA and amino acid sequence determination and analysis, functional expression in and complementation of Saccharomyces cerevisiae and Schizosaccharomyces pombe enzyme null mutant cells, expression as GFP-fusion protein in Arabidopsis plants; Arabidopsis thaliana [Okada 2004]
- overexpressed in Escherichia coli; Escherichia coli [Suzuki 1994]
- the function of SmPPT was analyzed by a yeast complementation system using the yeast coq2 mutant (YNR041C). pYES2-SmPPT was constructed by sub-cloning of the SmPPT open-reading frame (ORF) into the empty D-galactose-inducible expression vector pYES2-CT. pYES2-CT and pYES2-SmPPT are introduced into YNR041C; Salvia miltiorrhiza [Liu 2019]

Purification:
- partial; Pseudomonas putida [Kawahara 1991]

Application:
- medicine (in patients with encephalomyopathy, nephropathy and severe CoQ10 deficiency, a homozygous mutation was identified in the CoQ10 biosynthesis gene COQ2. mRNA levels of this gene are significantly increased in patients fibroblast, and its activity is significantly lower in fibroblasts of patients with mutation c.890A.G relative to controls and CoQ10-deficient fibroblasts from ataxic patient); Homo sapiens [Lopez-Martin 2007]

Names used:
- 4-hydroxybenzoate octaprenyl transferase; Elizabethkingia meningoseptica [Liu 2017]
- 4-hydroxybenzoate octaprenyltransferase; Escherichia coli [Nichols 1992, Young 1972]
- 4-hydroxybenzoate polyprenyl diphosphate transferase; Arabidopsis thaliana, Salvia miltiorrhiza [Okada 2004, Liu 2019]
- 4-hydroxybenzoate transferase; Rattus norvegicus [Andersson 1995]
- 4-hydroxybenzoate:polyprenyl transferase; Mus musculus [Forsman 2010]
- 4-hydroxybenzoic acid oligoprenyltransferase; Escherichia coli [Bräuer 2008]
- 4-para-hydroxybenzoate:polyprenyl transferase; Homo sapiens [Quinzii 2012]
- 4-parahydroxybenzoate: polyprenyl transferase; Homo sapiens [Quinzii 2008]
- 4HPT; Arabidopsis thaliana [Okada 2004]
- COQ2; Homo sapiens, Arabidopsis thaliana, Oryza sativa, Rattus norvegicus, Saccharomyces cerevisiae, Schizosaccharomyces pombe, Mus musculus [Forsgren 2004, Mollet 2007, Quinzii 2008, Tran 2007, Forsman 2010, Quinzii 2012, Scalais 2013, Diomedi-Camassei 2007]
- Coq2p; Homo sapiens [Buron 2006]
- nonaprenyl-4-hydroxybenzoate transferase; Rattus norvegicus, Spinacia oleracea [Olsson 1995, Swiezewska 1993]
- NPHB transferase; Spinacia oleracea [Swiezewska 1993]
- OH-benzoate polyprenyltransferase; Homo sapiens [Mollet 2007]
- ORF3; Escherichia coli [Wu 1993]
- ORF3 (very similar to the yeast COQ2 gene); Escherichia coli [Wu 1993]
- OsPPT1a; Oryza sativa [Ohara 2006]
- p-hydroxybenzoate polyprenyltransferase; Oryza sativa [Ohara 2006]
- p-hydroxybenzoate:octaprenyltransferase; Escherichia coli [Wu 1993]
- p-hydroxybenzoate:polyprenyl transferase; Homo sapiens [Forsgren 2004]
- p-hydroxybenzoate:polyprenyltransferase; Schizosaccharomyces pombe [Zhang 2007]
- para-hydroxybenzoate-polyprenyl transferase; Homo sapiens [Scalais 2013]
- PHB-polyprenyltransferase; Homo sapiens [Quinzii 2008]
- polyprenyl 4-hydroxybenzoate transferase; Homo sapiens [Buron 2006]
- PPT; Oryza sativa [Ohara 2006]
- SmPPT; Salvia miltiorrhiza [Liu 2019]
- ubiA; Escherichia coli, Aeropyrum pernix, Elizabethkingia meningoseptica [Nichols 1992, Suzuki 1994, Bräuer 2008, Young 1972, Wu 1993, Brauer 2004, Cheng 2014, Liu 2017]

References:
[Kalen 1990] Kalen, A.; Applekvist, E.L.; Chojnacki, T.; Dallner, G. Nonaprenyl-4-hydroxybenzoate transferase, an enzyme involved in ubiquinone biosynthesis, in the endoplasmic reticulum-Golgi system of rat liver (1990), J. Biol. Chem., 265, 1158-1164.
[Gupta 1985] Gupta, A.; Rudney, H. 4-Hydroxybenzoate polyprenyltransferase from rat liver (1985), Methods Enzymol., 110, 327-334.
[Nishino 1977] Nishino, T.; Rudney, H. Effects of detergents on the properties of 4-hydroxybenzoate. Polyprenyl transferase and the specificity of the polyprenyl pyrophosphate synthetic system in mitochondria (1977), Biochemistry, 16, 605-609.
[Kawahara 1991] Kawahara, K.; Koizumi, N.; Kawaji, H.; Oishi, K.; Aida, K.; Uchida, K. Partial purification and characterization of 4-hydroxybenzoate-polyprenyltransferase in ubiquinone biosynthesis of Pseudomonas putida (1991), Agric. Biol. Chem., 55, 2307-2311.
[Uchida 1991] Uchida, K.; Koizumi, N.; Kawaji, H.; Kawahara, K.; Aida, K. Solubilization of 4-hydroxybenzoate-polyprenyltransferase from cell membrane of Pseudomonas putida and its properties (1991), Agric. Biol. Chem., 55, 2299-2305.
[Boehm 2000] Boehm, R.; Sommer, S.; Severin, K.; Li, S.M.; Heide, L. Active expression of the ubiA gene from E. coli in tobacco: influence of plant ER-specific signal peptides on the expression of a membrane-bound prenyltransferase in plant cells (2000), Transgenic Res., 9, 477-486.
[Melzer 1994] Melzer, M.; Heide, L. Characterization of polyprenyldiphosphate: 4-hydroxybenzoate polyprenyltransferase from Escherichia coli (1994), Biochim. Biophys. Acta, 1212, 93-102.
[Tekle 2002] Tekle, M.; Bentinger, M.; Nordman, T.; Appelkvist, E.L.; Chojnacki, T.; Olsson, J.M. Ubiquinone biosynthesis in rat liver peroxisomes (2002), Biochem. Biophys. Res. Commun., 291, 1128-1133.
[Wessjohann 1996] Wessjohann, L.; Sontag, B. Prenylation of benzoic acid derivatives catalyzed by a transferase from Escherichia coli overproduction: method development and substrate specificity (1996), Angew. Chem., 35, 1697-1699.
[Nichols 1992] Nichols, B.P.; Green, J.M. Cloning and sequencing of Escherichia coli ubiC and purification of chorismate lyase (1992), J. Bacteriol., 174, 5309-5316.
[Forsgren 2004] Forsgren, M.; Attersand, A.; Lake, S.; Gruenler, J.; Swiezewska, E.; Dallner, G.; Climent, I. Isolation and functional expression of human COQ2, a gene encoding a polyprenyl transferase involved in the synthesis of CoQ (2004), Biochem. J., 382, 519-526.
[Okada 2004] Okada, K.; Ohara, K.; Yazaki, K.; Nozaki, K.; Uchida, N.; Kawamukai, M.; Nojiri, H.; Yamane, H. The AtPPT1 gene encoding 4-hydroxybenzoate polyprenyl diphosphate transferase in ubiquinone biosynthesis is required for embryo development in Arabidopsis thaliana (2004), Plant Mol. Biol., 55, 567-577.
[Buron 2006] Buron, M.I.; Herman, M.D.; Alcain, F.J.; Villalba, J.M. Stimulation of polyprenyl 4-hydroxybenzoate transferase activity by sodium cholate and 3-[(cholamidopropyl)dimethylammonio]-1-propanesulfonate (2006), Anal. Biochem., 353, 15-21.
[Zhang 2007] Zhang, D.; Shrestha, B.; Niu, W.; Tian, P.; Tan, T. Phenotypes and fed-batch fermentation of ubiquinone-overproducing fission yeast using ppt1 gene (2007), J. Biotechnol., 128, 120-131.
[Mollet 2007] Mollet, J.; Giurgea, I.; Schlemmer, D.; Dallner, G.; Chretien, D.; Delahodde, A.; Bacq, D.; de Lonlay, P.; Munnich, A.; Roetig, A. Prenyldiphosphate synthase, subunit 1 (PDSS1) and OH-benzoate polyprenyltransferase (COQ2) mutations in ubiquinone deficiency and oxidative phosphorylation disorders (2007), J. Clin. Invest., 117, 765-772.
[Ohara 2006] Ohara, K.; Yamamoto, K.; Hamamoto, M.; Sasaki, K.; Yazaki, K. Functional characterization of OsPPT1, which encodes p-hydroxybenzoate polyprenyltransferase involved in ubiquinone biosynthesis in Oryza sativa (2006), Plant Cell Physiol., 47, 581-590.
[Lopez-Martin 2007] Lopez-Martin, J.M.; Salviati, L.; Trevisson, E.; Montini, G.; DiMauro, S.; Quinzii, C.; Hirano, M.; Rodriguez-Hernandez, A.; Cordero, M.D.; Sanchez-Alcazar, J.A.; Santos-Ocana, C.; Navas, P. Missense mutation of the COQ2 gene causes defects of bioenergetics and de novo pyrimidine synthesis (2007), Hum. Mol. Genet., 16, 1091-1097.
[Suzuki 1994] Suzuki, K.; Ueda, M.; Yuasa, M.; Nakagawa, T.; Kawamukai, M.; Matsuda H. Evidence that Escherichia coli ubiA product is a functional homolog of yeast COQ2, and the regulation of ubiA gene expression (1994), Biosci. Biotechnol. Biochem., 58, 1814-18149.
[Olsson 1995] Olsson, J.M.; Schedin, S.; Teclebrhan, H.; Eriksson, L.C.; Dallner, G. Enzymes of the mevalonate pathway in rat liver nodules induced by 2-acetylaminofluorene treatment (1995), Carcinogenesis, 6, 599-605.
[Bräuer 2008] Bräuer, L.; Brandt, W.; Schulze, D.; Zakharova, S.; Wessjohann, L. A structural model of the membrane-bound aromatic prenyltransferase UbiA from E. coli (2008), Chembiochem, 9, 982-992.
[Quinzii 2008] Quinzii, C.M.; Lopez, L.C.; Von-Moltke, J.; Naini, A.; Krishna, S.; Schuelke, M.; Salviati, L.; Navas, P.; DiMauro, S.; Hirano, M. Respiratory chain dysfunction and oxidative stress correlate with severity of primary CoQ10 deficiency (2008), FASEB J., 22, 1874-1885.
[Young 1972] Young, I.G.; Leppik, R.A.; Hamilton, J.A.; Gibson, F. Biochemical and genetic studies on ubiquinone biosynthesis in Escherichia coli K-12 4-hydroxybenzoate octaprenyltransferase (1972), J. Bacteriol., 110, 18-25.
[Swiezewska 1993] Swiezewska, E.; Dallner, G.; Andersson, B.; Ernster, L. Biosynthesis of ubiquinone and plastoquinone in the endoplasmic reticulum-Golgi membranes of spinach leaves (1993), J. Biol. Chem., 15, 1494-1499.
[Wu 1993] Wu, X.G.; Williams, H.D.; Gibson F.; Poole, R.K. Mutants of Escherichia coli affected in respiration: the cloning and nucleotide sequence of ubiA, encoding the membrane-bound p-hydroxybenzoate:octaprenyltransferase (1993), J. Gen. Microbiol., 139, 1795-805.
[Brauer 2004] Brauer, L.; Brandt, W.; Wessjohann, L.A. Modeling the E. coli 4-hydroxybenzoic acid oligoprenyltransferase (ubiA transferase) and characterization of potential active sites. (2004), J. Mol. Model., 10, 317-327.
[Andersson 1995] Andersson, M.; Aberg, F.; Teclebrhan, H.; Edlund, C.; Appelkvist, E.L. Age-dependent modifications in the metabolism of mevalonate pathway lipids in rat brain (1995), Mech. Ageing Dev., 85, 1-14.
[Tran 2007] Tran, U.C.; Clarke, C.F. Endogenous synthesis of coenzyme Q in eukaryotes (2007), Mitochondrion, 7, 62-71.
[Forsman 2010] Forsman, U.; Sjoeberg, M.; Turunen, M.; Sindelar, P.J. 4-Nitrobenzoate inhibits coenzyme Q biosynthesis in mammalian cell cultures (2010), Nat. Chem. Biol., 6, 515-517.
[Quinzii 2012] Quinzii, C.M.; Tadesse, S.; Naini, A.; Hirano, M. Effects of inhibiting CoQ10 biosynthesis with 4-nitrobenzoate in human fibroblasts (2012), PLoS ONE, 7, e30606.
[Cheng 2014] Cheng, W.; Li, W. Structural insights into ubiquinone biosynthesis in membranes (2014), Science, 343, 878-881.
[Scalais 2013] Scalais, E.; Chafai, R.; Van Coster, R.; Bindl, L.; Nuttin, C.; Panagiotaraki, C.; Seneca, S.; Lissens, W.; Ribes, A.; Geers, C.; Smet, J.; De Meirleir, L. Early myoclonic epilepsy, hypertrophic cardiomyopathy and subsequently a nephrotic syndrome in a patient with CoQ10 deficiency caused by mutations in para-hydroxybenzoate-polyprenyl transferase (COQ2) (2013), Eur. J. Paediatr. Neurol., 17, 625-630.
[Diomedi-Camassei 2007] Diomedi-Camassei,F.; Di Giandomenico, S.; Santorelli, F.M.; Caridi, G.; Piemonte, F.; Montini, G.; Ghiggeri, G.M.; Murer, L.; Barisoni, L.; Pastore, A.; Onetti Muda, A.; Valente, M.L.; Bertini, E.; Emma, F. COQ2 nephropathy: a newly described inherited mitochondriopathy with primary renal involvement (2007), J. Am. Soc. Nephrol., 18, 2773-2780.
[Liu 2019] Liu, M.; Chen, X.; Wang, M.; Lu, S. SmPPT, a 4-hydroxybenzoate polyprenyl diphosphate transferase gene involved in ubiquinone biosynthesis, confers salt tolerance in Salvia miltiorrhiza (2019), Plant Cell Rep., 38, 1527-1540 .
[Liu 2017] Liu, Y.; Ding, X.; Xue, Z.; Hu, L.; Cheng, Q.; Chen, M.; Su, Y.; Zhu, B.; Xu, P. Site-directed mutagenesis of UbiA to promote menaquinone biosynthesis in Elizabethkingia meningoseptica (2017), Proc. Biochem., 58, 186-192 .